Organism: Homo sapiens
Source: DisGeNet, disease

Members (4):
- HRAS, KRAS, PIK3CA, TP53

Category: Malignant neoplasm of penis